Molecular dissection of the eukaryotic initiation factor 4E (eIF4E) export-competent RNP.
Source: Biofactoid, through Pathway Commons. Organism: Homo sapiens.
Genes (6): DDX39B, DDX3X, EIF4E, LRPPRC, PML, XPO1
The pairs below are inferred automatically from reactions and complexes. Any citations are for those, not for the pair itself.

Binary relations derived from the pathway's reactions:
DDX39B interacts with EIF4E [PMID 19262567].
DDX3X interacts with EIF4E [PMID 18596238, 19262567, 21883093, 22872150].
EIF4E interacts with LRPPRC [PMID 19262567]; PML [PMID 11500381, 11575918, 12167712, 12438698, 19262567]; XPO1.